Mechanism of action of temolozamide (TMZ)
An Interplay between Senescence, Apoptosis and Autophagy in Glioblastoma Multiforme—Role in Pathogenesis and Therapeutic Perspective. Elzbieta Pawlowska, et al. Int J Mol Sci. 2018 Mar;19(3):889. PMC5877750, F5

Mechanism of action of temolozamide (TMZ). TMZ methylates guanine (G) paired with cytosine (C) in the genomic DNA at the O6 position, yielding O6-methyl guanine (MeO6G). The methyl group can be removed from G by O6-methylguanine-DNA methyltransferase (MGMT), otherwise MeO6G can be paired with thymine (T) by DNA polymerase (DNA pol) in the next replication round, giving the MeO6G:T mismatch, which can be processed by mismatch repair (MMR) system. When these DNA repair mechanisms cannot cope with all MeO6Gs and their consequences, the cell is arrested at the cell cycle checkpoint, G1/S or G2/M, to have more time for repair. If this fails, the cell can adopt senescence or be directed on a programmed death pathway, usually apoptosis. Autophagy is another effect, which can be induced by TMZ and it can interact with senescence and apoptosis (more details in the main text). Extremely high TMZ concentrations can induce necrosis due to general toxicity of this drug. MeO6G is not the only DNA damage induced by TMZ.

Automatic matches of the figure's words to Mus musculus gene names (unchecked): Gc, gs, Gs, Mgmt
